Curated chemical-gene interactions, Comparative Toxicogenomics Database (part 6 of 12)
Organism: Rattus norvegicus

- [the compound co-treated with Estradiol] results in increased expression of KLK1C6 mRNA (PMID 32741896)
- bisphenol A inhibits the reaction [the compound results in increased expression of KLK4 protein] (PMID 27684650)
- vinclozolin inhibits the reaction [the compound results in increased expression of KLK4 protein] (PMID 27684650)
- [bisphenol A co-treated with the compound] results in increased expression of KLK5L1 mRNA (PMID 26496021)
- [estradiol 3-benzoate co-treated with [the compound co-treated with Estradiol]] results in increased expression of KLRA1 mRNA (PMID 32741896)
- [estradiol 3-benzoate co-treated with [the compound co-treated with Estradiol]] results in increased expression of KLRA17 mRNA (PMID 32741896)
- [estradiol 3-benzoate co-treated with [the compound co-treated with Estradiol]] results in increased expression of KLRA2 mRNA (PMID 32741896)
- [estradiol 3-benzoate co-treated with [the compound co-treated with Estradiol]] results in increased expression of KLRA22 mRNA (PMID 32741896)
- [estradiol 3-benzoate co-treated with [the compound co-treated with Estradiol]] results in increased expression of KLRC1 mRNA (PMID 32741896)
- [estradiol 3-benzoate co-treated with [the compound co-treated with Estradiol]] results in increased expression of KLRC2 mRNA (PMID 32741896)
- [estradiol 3-benzoate co-treated with [the compound co-treated with Estradiol]] results in increased expression of KLRC3 mRNA (PMID 32741896)
- [estradiol 3-benzoate co-treated with [the compound co-treated with Estradiol]] results in increased expression of KLRD1 mRNA (PMID 32741896)
- [estradiol 3-benzoate co-treated with [the compound co-treated with Estradiol]] results in increased expression of KLRE1 mRNA (PMID 32741896)
- [estradiol 3-benzoate co-treated with [the compound co-treated with Estradiol]] results in increased expression of KLRI1 mRNA (PMID 32741896)
- [estradiol 3-benzoate co-treated with [the compound co-treated with Estradiol]] results in increased expression of KLRI2 mRNA (PMID 32741896)
- [estradiol 3-benzoate co-treated with [the compound co-treated with Estradiol]] results in increased expression of KMO mRNA (PMID 32741896)
- [estradiol 3-benzoate co-treated with [the compound co-treated with Estradiol]] results in increased expression of KNG1 mRNA (PMID 32741896)
- [estradiol 3-benzoate co-treated with [the compound co-treated with Estradiol]] results in increased expression of KNG2L1 mRNA (PMID 32741896)
- [estradiol 3-benzoate co-treated with [the compound co-treated with Estradiol]] results in increased expression of KNL1 mRNA (PMID 32741896)
- [estradiol 3-benzoate co-treated with [the compound co-treated with Estradiol]] results in increased expression of KNSTRN mRNA (PMID 32741896)
- [bisphenol A co-treated with the compound] results in increased expression of KRT18 mRNA (PMID 26496021)
- [bisphenol A co-treated with the compound] results in decreased expression of KRT19 mRNA (PMID 26496021)
- [estradiol 3-benzoate co-treated with [the compound co-treated with Estradiol]] results in increased expression of KRT20 mRNA (PMID 32741896)
- [estradiol 3-benzoate co-treated with [the compound co-treated with Estradiol]] results in increased expression of KRT36 mRNA (PMID 32741896)
- [estradiol 3-benzoate co-treated with [the compound co-treated with Estradiol]] results in increased expression of KRT7 mRNA (PMID 32741896)
- [estradiol 3-benzoate co-treated with [the compound co-treated with Estradiol]] results in increased expression of KRTAP16-5 mRNA (PMID 32741896)
- [bisphenol A co-treated with the compound] results in increased expression of KRTCAP2 mRNA (PMID 26496021)
- [estradiol 3-benzoate co-treated with [the compound co-treated with Estradiol]] results in increased expression of LACC1 mRNA (PMID 32741896)
- [estradiol 3-benzoate co-treated with [the compound co-treated with Estradiol]] results in increased expression of LAG3 mRNA (PMID 32741896)
- the compound inhibits the reaction [Dexamethasone results in decreased expression of LALBA mRNA] (PMID 20032058)
- the compound inhibits the reaction [Dexamethasone results in decreased expression of LAMA5 mRNA] (PMID 20032058)
- [bisphenol A co-treated with the compound] results in decreased expression of LAMC2 mRNA (PMID 26496021)
- [bisphenol A co-treated with the compound] results in increased expression of LAMP3 mRNA (PMID 26496021)
- [bisphenol A co-treated with the compound] results in increased expression of LAMP5 mRNA (PMID 26496021)
- [bisphenol A co-treated with the compound] results in increased expression of LAPTM4B mRNA (PMID 26496021)
- [estradiol 3-benzoate co-treated with [the compound co-treated with Estradiol]] results in increased expression of LAPTM5 mRNA (PMID 32741896)
- [bisphenol A co-treated with the compound] results in decreased expression of LAS1L mRNA (PMID 26496021)
- [estradiol 3-benzoate co-treated with [the compound co-treated with Estradiol]] results in increased expression of LAT2 mRNA (PMID 32741896)
- [estradiol 3-benzoate co-treated with [the compound co-treated with Estradiol]] results in increased expression of LBP mRNA (PMID 32741896)
- [estradiol 3-benzoate co-treated with [the compound co-treated with Estradiol]] results in increased expression of LCN2 mRNA (PMID 32741896)
- [bisphenol A co-treated with the compound] results in increased expression of LCORL mRNA (PMID 26496021)
- [estradiol 3-benzoate co-treated with [the compound co-treated with Estradiol]] results in increased expression of LCP2 mRNA (PMID 32741896)
- [bisphenol A co-treated with the compound] results in increased expression of LDAH mRNA (PMID 26496021)
- [bisphenol A co-treated with the compound] results in increased expression of LECT2 mRNA (PMID 26496021)
- [estradiol 3-benzoate co-treated with [the compound co-treated with Estradiol]] results in decreased expression of LEPR mRNA (PMID 32741896)
- LEPR protein affects the abundance of the compound (PMID 15093691)
- [estradiol 3-benzoate co-treated with [the compound co-treated with Estradiol]] results in increased expression of LGALS3BP mRNA (PMID 32741896)
- [estradiol 3-benzoate co-treated with [the compound co-treated with Estradiol]] results in increased expression of LGALS9 mRNA (PMID 32741896)
- [estradiol 3-benzoate co-treated with [the compound co-treated with Estradiol]] results in increased expression of LGI2 mRNA (PMID 32741896)
- [2,2',4,4'-tetrabromodiphenyl ether results in increased abundance of the compound] which results in decreased susceptibility to LHB protein (PMID 21704137)
- 2,2-bis(4-hydroxyphenyl)-1,1,1-trichloroethane inhibits the reaction [LHB protein results in increased secretion of the compound] (PMID 24451217)
- 4,5-Dihydro-1-(3-(trifluoromethyl)phenyl)-1H-pyrazol-3-amine inhibits the reaction [LHB protein results in increased abundance of the compound] (PMID 6430271)
- 5,8,11,14-Eicosatetraynoic Acid inhibits the reaction [LHB protein results in increased abundance of the compound] (PMID 6430271)
- 7-Ala-angiotensin (1-7) promotes the reaction [LHB protein results in increased secretion of the compound] (PMID 22247282)
- benoxaprofen inhibits the reaction [LHB protein results in increased abundance of the compound] (PMID 6430271)
- [Diethylhexyl Phthalate results in decreased secretion of the compound] which results in increased secretion of LHB protein (PMID 19528224)
- [Estradiol co-treated with the compound] results in decreased secretion of LHB protein (PMID 2113863)
- [[Estradiol co-treated with the compound] results in decreased secretion of LHB protein] which results in decreased abundance of the compound (PMID 2113863)
- Flurbiprofen inhibits the reaction [LHB protein results in increased chemical synthesis of the compound] (PMID 31184881)
- Ketoconazole inhibits the reaction [LHB protein results in increased abundance of the compound] (PMID 7589908)
- Lansoprazole inhibits the reaction [LHB protein results in increased abundance of the compound] (PMID 7589908)
- LHB protein results in increased abundance of the compound (PMID 21704137, 2667955, 6430271)
- LHB protein results in increased chemical synthesis of the compound (PMID 22155228, 31184881)
- LHB protein results in increased secretion of the compound (PMID 19440488, 22247282, 24451217)
- Masoprocol inhibits the reaction [LHB protein results in increased abundance of the compound] (PMID 6430271)
- [Melatonin co-treated with LHB protein] results in increased chemical synthesis of the compound (PMID 16054318)
- mono-(2-ethylhexyl)phthalate inhibits the reaction [LHB protein results in increased secretion of the compound] (PMID 19440488)
- [phenyl-N-tert-butylnitrone co-treated with LHB protein] results in increased chemical synthesis of the compound (PMID 16054318)
- [the compound co-treated with Estradiol] results in decreased secretion of LHB protein (PMID 909588)
- the compound inhibits the reaction [LHRH, Leu(6)-des-Et-GlyNH2(10)- results in increased secretion of LHB protein] (PMID 6783399)
- the compound inhibits the reaction [the compound deficiency results in increased expression of LHB protein] (PMID 8940405)
- [Vitamin E co-treated with LHB protein] results in increased chemical synthesis of the compound (PMID 16054318)
- the compound inhibits the reaction [Dexamethasone results in decreased expression of LHX2 mRNA] (PMID 20032058)
- [estradiol 3-benzoate co-treated with [the compound co-treated with Estradiol]] results in increased expression of LHX8 mRNA (PMID 32741896)
- [estradiol 3-benzoate co-treated with [the compound co-treated with Estradiol]] results in increased expression of LILRA5 mRNA (PMID 32741896)
- [estradiol 3-benzoate co-treated with [the compound co-treated with Estradiol]] results in increased expression of LILRB3 mRNA (PMID 32741896)
- [estradiol 3-benzoate co-treated with [the compound co-treated with Estradiol]] results in increased expression of LILRB4 mRNA (PMID 32741896)
- [estradiol 3-benzoate co-treated with [the compound co-treated with Estradiol]] results in increased expression of LILRC2 mRNA (PMID 32741896)
- [bisphenol A co-treated with the compound] results in increased expression of LINS1 mRNA (PMID 26496021)
- [bisphenol A co-treated with the compound] results in increased expression of LNX1 mRNA (PMID 26496021)
- [bisphenol A co-treated with the compound] results in increased expression of LOX mRNA (PMID 26496021)
- [estradiol 3-benzoate co-treated with [the compound co-treated with Estradiol]] results in increased expression of LOXL1 mRNA (PMID 32741896)
- the compound inhibits the reaction [Dexamethasone results in decreased expression of LOXL1 mRNA] (PMID 20032058)
- [bisphenol A co-treated with the compound] results in decreased expression of LRAT mRNA (PMID 26496021)
- [estradiol 3-benzoate co-treated with [the compound co-treated with Estradiol]] results in decreased expression of LRCOL1 mRNA (PMID 32741896)
- [bisphenol A co-treated with the compound] results in increased expression of LRFN4 mRNA (PMID 26496021)
- [estradiol 3-benzoate co-treated with [the compound co-treated with Estradiol]] results in increased expression of LRG1 mRNA (PMID 32741896)
- [bisphenol A co-treated with the compound] results in increased expression of LRRC1 mRNA (PMID 26496021)
- [estradiol 3-benzoate co-treated with [the compound co-treated with Estradiol]] results in decreased expression of LRRC1 mRNA (PMID 32741896)
- [estradiol 3-benzoate co-treated with [the compound co-treated with Estradiol]] results in increased expression of LRRC17 mRNA (PMID 32741896)
- [the compound co-treated with Estradiol] results in increased expression of LRRC37A mRNA (PMID 32741896)
- [estradiol 3-benzoate co-treated with [the compound co-treated with Estradiol]] results in increased expression of LRRC4 mRNA (PMID 32741896)
- [bisphenol A co-treated with the compound] results in decreased expression of LRRC69 mRNA (PMID 26496021)
- [estradiol 3-benzoate co-treated with [the compound co-treated with Estradiol]] results in decreased expression of LRRC73 mRNA (PMID 32741896)
- [estradiol 3-benzoate co-treated with [the compound co-treated with Estradiol]] results in increased expression of LRRC74A mRNA (PMID 32741896)
- [estradiol 3-benzoate co-treated with [the compound co-treated with Estradiol]] results in increased expression of LRRN4CL mRNA (PMID 32741896)
- the compound inhibits the reaction [Dexamethasone results in decreased expression of LSM7 mRNA] (PMID 20032058)
- [estradiol 3-benzoate co-treated with [the compound co-treated with Estradiol]] results in increased expression of LSP1 mRNA (PMID 32741896)
- [estradiol 3-benzoate co-treated with [the compound co-treated with Estradiol]] results in increased expression of LST1 mRNA (PMID 32741896)
- the compound inhibits the reaction [Dexamethasone results in increased expression of LTBP2 mRNA] (PMID 20032058)
- [estradiol 3-benzoate co-treated with [the compound co-treated with Estradiol]] results in increased expression of LTK mRNA (PMID 32741896)
- the compound inhibits the reaction [Dexamethasone results in decreased expression of LUM mRNA] (PMID 20032058)
- [estradiol 3-benzoate co-treated with [the compound co-treated with Estradiol]] results in increased expression of LY49I7 mRNA (PMID 32741896)
- [estradiol 3-benzoate co-treated with [the compound co-treated with Estradiol]] results in increased expression of LY49I9 mRNA (PMID 32741896)
- [estradiol 3-benzoate co-treated with [the compound co-treated with Estradiol]] results in increased expression of LY49S3 mRNA (PMID 32741896)
- [estradiol 3-benzoate co-treated with [the compound co-treated with Estradiol]] results in increased expression of LY49S6 mRNA (PMID 32741896)
- [estradiol 3-benzoate co-treated with [the compound co-treated with Estradiol]] results in increased expression of LY49SI1 mRNA (PMID 32741896)
- [estradiol 3-benzoate co-treated with [the compound co-treated with Estradiol]] results in increased expression of LY49SI2 mRNA (PMID 32741896)
- [estradiol 3-benzoate co-treated with [the compound co-treated with Estradiol]] results in increased expression of LY6AL mRNA (PMID 32741896)
- [bisphenol A co-treated with the compound] results in increased expression of LY6C mRNA (PMID 26496021)
- [estradiol 3-benzoate co-treated with [the compound co-treated with Estradiol]] results in increased expression of LY6C mRNA (PMID 32741896)
- [estradiol 3-benzoate co-treated with [the compound co-treated with Estradiol]] results in increased expression of LY6CL1 mRNA (PMID 32741896)
- [estradiol 3-benzoate co-treated with [the compound co-treated with Estradiol]] results in increased expression of LY6E mRNA (PMID 32741896)
- [estradiol 3-benzoate co-treated with [the compound co-treated with Estradiol]] results in increased expression of LY6L mRNA (PMID 32741896)
- [estradiol 3-benzoate co-treated with [the compound co-treated with Estradiol]] results in increased expression of LY86 mRNA (PMID 32741896)
- [estradiol 3-benzoate co-treated with [the compound co-treated with Estradiol]] results in increased expression of LYL1 mRNA (PMID 32741896)
- [estradiol 3-benzoate co-treated with [the compound co-treated with Estradiol]] results in increased expression of LYNX1 mRNA (PMID 32741896)
- [estradiol 3-benzoate co-treated with [the compound co-treated with Estradiol]] results in increased expression of LYPD8 mRNA (PMID 32741896)
- [bisphenol A co-treated with the compound] results in increased expression of LYPLAL1 mRNA (PMID 26496021)
- [estradiol 3-benzoate co-treated with [the compound co-treated with Estradiol]] results in increased expression of LYZ2 mRNA (PMID 32741896)
- [estradiol 3-benzoate co-treated with [the compound co-treated with Estradiol]] results in decreased expression of MACROD2 mRNA (PMID 32741896)
- [bisphenol A co-treated with the compound] results in decreased expression of MAD2L1 mRNA (PMID 26496021)
- [estradiol 3-benzoate co-treated with [the compound co-treated with Estradiol]] results in increased expression of MAF mRNA (PMID 32741896)
- [the compound co-treated with Estradiol] results in increased expression of MAL mRNA (PMID 32741896)
- [estradiol 3-benzoate co-treated with [the compound co-treated with Estradiol]] results in increased expression of MALL mRNA (PMID 32741896)
- [estradiol 3-benzoate co-treated with [the compound co-treated with Estradiol]] results in increased expression of MAN1C1 mRNA (PMID 32741896)
- [bisphenol A co-treated with the compound] results in decreased expression of MAOA mRNA (PMID 26496021)
- the compound inhibits the reaction [Dexamethasone results in increased expression of MAP1B mRNA] (PMID 20032058)
- the compound inhibits the reaction [Dexamethasone results in increased expression of MAP1LC3B mRNA] (PMID 20032058)
- the compound promotes the reaction [RAF1 results in increased phosphorylation of MAP2K1 protein] (PMID 21177760)
- the compound inhibits the reaction [Dexamethasone results in decreased expression of MAP2K6 mRNA] (PMID 20032058)
- the compound promotes the reaction [Estradiol inhibits the reaction [Corticosterone results in increased phosphorylation of MAP3K7 protein]] (PMID 29625166)
- 1-Methyl-3-isobutylxanthine inhibits the reaction [the compound results in increased phosphorylation of MAPK1 protein] (PMID 21177760)
- 1-Methyl-3-isobutylxanthine promotes the reaction [Colforsin inhibits the reaction [the compound results in increased phosphorylation of MAPK1 protein]] (PMID 21177760)
- 2-(2-amino-3-methoxyphenyl)-4H-1-benzopyran-4-one inhibits the reaction [the compound results in increased phosphorylation of MAPK1 protein] (PMID 17272394)
- AG 1879 inhibits the reaction [the compound results in increased phosphorylation of MAPK1 protein] (PMID 17272394)
- Colforsin inhibits the reaction [the compound results in increased phosphorylation of MAPK1 protein] (PMID 21177760)
- Colforsin promotes the reaction [1-Methyl-3-isobutylxanthine inhibits the reaction [the compound results in increased phosphorylation of MAPK1 protein]] (PMID 21177760)
- hydroxyflutamide promotes the reaction [the compound results in increased phosphorylation of MAPK1 protein] (PMID 26437446)
- [Methylnitrosourea co-treated with the compound] results in increased phosphorylation of MAPK1 protein (PMID 25164625)
- N-(2-(4-bromocinnamylamino)ethyl)-5-isoquinolinesulfonamide inhibits the reaction [Colforsin promotes the reaction [1-Methyl-3-isobutylxanthine inhibits the reaction [the compound results in increased phosphorylation of MAPK1 protein]]] (PMID 21177760)
- Probenecid inhibits the reaction [the compound results in increased phosphorylation of MAPK1 protein] (PMID 37352135)
- Quercetin inhibits the reaction [[Methylnitrosourea co-treated with the compound] results in increased phosphorylation of MAPK1 protein] (PMID 25164625)
- the compound inhibits the reaction [Dexamethasone results in decreased expression of MAPK14 protein] (PMID 21094144)
- 1-Methyl-3-isobutylxanthine inhibits the reaction [the compound results in increased phosphorylation of MAPK3 protein] (PMID 21177760)
- 1-Methyl-3-isobutylxanthine promotes the reaction [Colforsin inhibits the reaction [the compound results in increased phosphorylation of MAPK3 protein]] (PMID 21177760)
- 2-(2-amino-3-methoxyphenyl)-4H-1-benzopyran-4-one inhibits the reaction [the compound results in increased phosphorylation of MAPK3 protein] (PMID 17272394)
- AG 1879 inhibits the reaction [the compound results in increased phosphorylation of MAPK3 protein] (PMID 17272394)
- Colforsin inhibits the reaction [the compound results in increased phosphorylation of MAPK3 protein] (PMID 21177760)
- Colforsin promotes the reaction [1-Methyl-3-isobutylxanthine inhibits the reaction [the compound results in increased phosphorylation of MAPK3 protein]] (PMID 21177760)
- hydroxyflutamide promotes the reaction [the compound results in increased phosphorylation of MAPK3 protein] (PMID 26437446)
- [Methylnitrosourea co-treated with the compound] results in increased phosphorylation of MAPK3 protein (PMID 25164625)
- N-(2-(4-bromocinnamylamino)ethyl)-5-isoquinolinesulfonamide inhibits the reaction [Colforsin promotes the reaction [1-Methyl-3-isobutylxanthine inhibits the reaction [the compound results in increased phosphorylation of MAPK3 protein]]] (PMID 21177760)
- Probenecid inhibits the reaction [the compound results in increased phosphorylation of MAPK3 protein] (PMID 37352135)
- Quercetin inhibits the reaction [[Methylnitrosourea co-treated with the compound] results in increased phosphorylation of MAPK3 protein] (PMID 25164625)
- [estradiol 3-benzoate co-treated with [the compound co-treated with Estradiol]] results in increased expression of MARCKSL1 mRNA (PMID 32741896)
- [the compound co-treated with Estradiol] promotes the reaction [bisphenol A results in increased expression of MBD2 mRNA] (PMID 22109888)
- [the compound co-treated with Estradiol] promotes the reaction [estradiol-17 beta-benzoate results in increased expression of MBD2 mRNA] (PMID 22109888)
- the compound inhibits the reaction [Dexamethasone results in decreased expression of MBL2 mRNA] (PMID 20032058)
- the compound inhibits the reaction [Dexamethasone results in increased expression of MBNL1 mRNA] (PMID 20032058)
- [the compound co-treated with Estradiol] results in increased expression of MBOAT2 mRNA (PMID 32741896)
- the compound inhibits the reaction [MBP protein results in increased abundance of Nitric Oxide] (PMID 18579221)
- the compound inhibits the reaction [Dexamethasone results in increased expression of MC5R mRNA] (PMID 20032058)
- the compound inhibits the reaction [Dexamethasone results in decreased expression of MCAM mRNA] (PMID 20032058)
- [estradiol 3-benzoate co-treated with [the compound co-treated with Estradiol]] results in increased expression of MCEMP1 mRNA (PMID 32741896)
- the compound inhibits the reaction [Dexamethasone results in increased expression of MCL1 mRNA] (PMID 20032058)
- [estradiol 3-benzoate co-treated with [the compound co-treated with Estradiol]] results in increased expression of MCM3 mRNA (PMID 32741896)
- [estradiol 3-benzoate co-treated with [the compound co-treated with Estradiol]] results in decreased expression of MCOLN2 mRNA (PMID 32741896)
- the compound inhibits the reaction [Dexamethasone results in decreased expression of MCOLN2 mRNA] (PMID 20032058)
- [estradiol 3-benzoate co-treated with [the compound co-treated with Estradiol]] results in decreased expression of MCOLN3 mRNA (PMID 32741896)
- the compound inhibits the reaction [Dexamethasone results in decreased expression of ME1 mRNA] (PMID 20032058)
- [the compound co-treated with Estradiol] results in decreased expression of MECP2 mRNA (PMID 22109888)
- [bisphenol A co-treated with the compound] results in increased expression of MED12L mRNA (PMID 26496021)
- [bisphenol A co-treated with the compound] results in increased expression of MED27 mRNA (PMID 26496021)
- [Estradiol co-treated with the compound] results in decreased expression of MEP1B mRNA (PMID 11375906)
- [Estradiol co-treated with the compound] results in increased expression of MET mRNA (PMID 11375906)
- [estradiol 3-benzoate co-treated with [the compound co-treated with Estradiol]] results in increased expression of MFAP2 mRNA (PMID 32741896)
- the compound inhibits the reaction [Dexamethasone results in decreased expression of MFAP5 mRNA] (PMID 20032058)
- [bisphenol A co-treated with the compound] results in increased expression of MFSD3 mRNA (PMID 26496021)
- [estradiol 3-benzoate co-treated with [the compound co-treated with Estradiol]] results in increased expression of MGAM mRNA (PMID 32741896)
- [bisphenol A co-treated with the compound] results in increased expression of MGMT mRNA (PMID 26496021)
- [estradiol 3-benzoate co-treated with [the compound co-treated with Estradiol]] results in increased expression of MILR1 mRNA (PMID 32741896)
- [bisphenol A co-treated with the compound] results in increased expression of MINPP1-PS1 mRNA (PMID 26496021)
- [the compound co-treated with Estradiol] results in increased expression of MIPEP mRNA (PMID 32741896)
- [estradiol 3-benzoate co-treated with [the compound co-treated with Estradiol]] results in increased expression of MKI67 mRNA (PMID 32741896)
- [estradiol 3-benzoate co-treated with [the compound co-treated with Estradiol]] results in increased expression of MMP2 mRNA (PMID 32741896)
- [estradiol 3-benzoate co-treated with [the compound co-treated with Estradiol]] results in decreased expression of MMP28 mRNA (PMID 32741896)
- [Estradiol co-treated with the compound] results in increased expression of MMP7 mRNA (PMID 11375906)
- [Estradiol co-treated with the compound] results in increased expression of MMP7 protein (PMID 11375906)
- [estradiol 3-benzoate co-treated with [the compound co-treated with Estradiol]] results in increased expression of MMP8 mRNA (PMID 32741896)
- [estradiol 3-benzoate co-treated with [the compound co-treated with Estradiol]] results in increased expression of MNDA mRNA (PMID 32741896)
- [bisphenol A co-treated with the compound] results in increased expression of MORF4L1 mRNA (PMID 26496021)
- [bisphenol A co-treated with the compound] results in increased expression of MORN2 mRNA (PMID 26496021)
- [bisphenol A co-treated with the compound] results in decreased expression of MOXD1 mRNA (PMID 26496021)
- [estradiol 3-benzoate co-treated with [the compound co-treated with Estradiol]] results in increased expression of MPEG1 mRNA (PMID 32741896)
- [estradiol 3-benzoate co-treated with [the compound co-treated with Estradiol]] results in increased expression of MPZ mRNA (PMID 32741896)
- [estradiol 3-benzoate co-treated with [the compound co-treated with Estradiol]] results in increased expression of MRC1 mRNA (PMID 32741896)
- [estradiol 3-benzoate co-treated with [the compound co-treated with Estradiol]] results in increased expression of MRGPRX3 mRNA (PMID 32741896)
- [bisphenol A co-treated with the compound] results in increased expression of MRPL36 mRNA (PMID 26496021)
- [bisphenol A co-treated with the compound] results in increased expression of MRPL41L1 mRNA (PMID 26496021)
- [bisphenol A co-treated with the compound] results in decreased expression of MRPS18C mRNA (PMID 26496021)
- the compound inhibits the reaction [Dexamethasone results in increased expression of MRPS27 mRNA] (PMID 20032058)
- the compound inhibits the reaction [Dexamethasone results in decreased expression of MRTFA mRNA] (PMID 20032058)
- [estradiol 3-benzoate co-treated with [the compound co-treated with Estradiol]] results in increased expression of MS4A1 mRNA (PMID 32741896)
- [estradiol 3-benzoate co-treated with [the compound co-treated with Estradiol]] results in increased expression of MS4A10 mRNA (PMID 32741896)
- [estradiol 3-benzoate co-treated with [the compound co-treated with Estradiol]] results in increased expression of MS4A12 mRNA (PMID 32741896)
- [estradiol 3-benzoate co-treated with [the compound co-treated with Estradiol]] results in increased expression of MS4A18 mRNA (PMID 32741896)
- [estradiol 3-benzoate co-treated with [the compound co-treated with Estradiol]] results in increased expression of MS4A4E mRNA (PMID 32741896)
- [estradiol 3-benzoate co-treated with [the compound co-treated with Estradiol]] results in increased expression of MS4A6A mRNA (PMID 32741896)
- [estradiol 3-benzoate co-treated with [the compound co-treated with Estradiol]] results in increased expression of MS4A6BL1 mRNA (PMID 32741896)
- [estradiol 3-benzoate co-treated with [the compound co-treated with Estradiol]] results in increased expression of MS4A6E mRNA (PMID 32741896)
- [estradiol 3-benzoate co-treated with [the compound co-treated with Estradiol]] results in increased expression of MS4A7 mRNA (PMID 32741896)
- [estradiol 3-benzoate co-treated with [the compound co-treated with Estradiol]] results in increased expression of MSC mRNA (PMID 32741896)
- [estradiol 3-benzoate co-treated with [the compound co-treated with Estradiol]] results in increased expression of MSLN mRNA (PMID 32741896)
- the compound inhibits the reaction [Dexamethasone results in increased expression of MT1A mRNA] (PMID 20032058)
- the compound promotes the reaction [Estradiol results in increased expression of MT1A mRNA] (PMID 8700805)
- [estradiol 3-benzoate co-treated with [the compound co-treated with Estradiol]] results in decreased expression of MT3 mRNA (PMID 32741896)
- [estradiol 3-benzoate co-treated with [the compound co-treated with Estradiol]] results in decreased expression of MT4 mRNA (PMID 32741896)
- [bisphenol A co-treated with the compound] results in decreased expression of MTHFD1L mRNA (PMID 26496021)
- [estradiol 3-benzoate co-treated with [the compound co-treated with Estradiol]] results in increased expression of MTHFD2L mRNA (PMID 32741896)
- [Methylnitrosourea co-treated with the compound] results in increased expression of MTOR protein (PMID 25164625)
- Quercetin inhibits the reaction [[Methylnitrosourea co-treated with the compound] results in increased expression of MTOR protein] (PMID 25164625)

Compound: Testosterone (MeSH D013739)
